Curated lipid reactions of one Homo sapiens enzyme (SwissLipids):

- H2O + Glucosyl ceramide (d18:1(4E)) => Ceramide (d18:1(4E)) + D-glucose [RHEA:13270]
- psychosine + H2O => D-galactose + octadecasphing-4-enine [RHEA:43909]
- beta-D-glucosyl-(11)-N-octadecanoylsphing-4-enine + H2O => D-glucose + N-octadecanoylsphing-4-enine [RHEA:59285]
- beta-D-glucosyl-(11)-sphing-4-enine + H2O => D-glucose + sphing-4-enine [RHEA:59289]
- beta-D-galactosyl-(11')-N-octadecanoylsphing-4-enine + H2O => D-galactose + N-octadecanoylsphing-4-enine [RHEA:59293]

Together, these records describe GBA3 (Cytosolic beta-glucosidase, Q9H227), Homo sapiens.